Proposed carotenoid biosynthetic pathway in R. marinus, based on (), with added information obtained in this study
Engineering the carotenoid biosynthetic pathway in Rhodothermus marinus for lycopene production. Thordis Kristjansdottir, et al. Metab Eng Commun. 2020 Dec;11:e00140. PMC7414004, F1

Proposed carotenoid biosynthetic pathway in R. marinus, based on (), with added information obtained in this study. The molecular structures and abbreviated enzyme names are shown, phytoene synthase (CrtB), 1’,2’-hydratase (CruF), phytoene desaturase (CrtI), glycosyltransferase (CruC), acyltransferase (CruD), lycopene cyclase (CrtY) and carotene ketolase (CrtO).
